patchoulol biosynthesis

Source: MetaCyc pathway diagram

Identifier: PWY-6258

Processes:
1. (2E,6E)-farnesyl diphosphate => diphosphate + β-patchoulene
   catalysed by: patchoulol synthase / potchoulol synthase; patchoulene synthase / patchoulol synthase
2. (2E,6E)-farnesyl diphosphate => seychellene + diphosphate
   catalysed by: patchoulene synthase / patchoulol synthase
3. (2E,6E)-farnesyl diphosphate => diphosphate + α-patchoulene
   catalysed by: patchoulol synthase / potchoulol synthase; patchoulene synthase / patchoulol synthase
4. (2E,6E)-farnesyl diphosphate => γ-patchoulene + diphosphate
   catalysed by: patchoulene synthase / patchoulol synthase
5. H2O + (2E,6E)-farnesyl diphosphate => (-)-patchoulol + diphosphate
   catalysed by: patchoulene synthase / patchoulol synthase; patchoulol synthase / potchoulol synthase (needs or is activated by L-dithiothreitol, Mg2+) (inhibited by methylmethanethiosulfonate, N-ethylmaleimide)
